Pathway figure: SUMO-specific Isopeptidases Tuning Cardiac SUMOylation in Health and Disease
Paper: SUMO-specific Isopeptidases Tuning Cardiac SUMOylation in Health and Disease. Paul W. Hotz, et al. Front Mol Biosci. 2021;8:786136. PMC8641784, F3
Possible Homo sapiens genes, matched automatically to the figure's text: SENP2, SENP3, SENP1, MEF2C, PML, SENP6, RNF4, SUMO2, SUMO3
Possible Mus musculus genes, matched automatically to the figure's text: Senp2, st, Senp3, Senp1, Mef2c, Pml, Senp6, Rnf4, Sumo1, Sumo2, Sumo3

Caption: Overview of SENP functions in heart failure and cardiac ischemia-reperfusion injury. Hypertrophic stimuli induce SENP1 in a calcineurin/NFAT3-dependent manner in the failing heart. SENP1 deSUMOylates and thereby activates the MADS-box transcription factor MEF2C facilitating PGC1-α expression, whereas the transcriptional activity of PGC1-α is directly enhanced by SENP1. Hyperactivation of PGC1-α leads in turn to deregulated mitochondrial biogenesis and loss of the sarcomeric structure. Moreover, decreased SUMOylation of SERCA2a reduces enzyme stability and activity thereby worsening cardiac contractility in heart failure. Hypertrophic stimuli, by regulating various SENPs, may also change the balance between SUMO1- and SUMO2/3-modified DRP1, with SUMO1-DRP1 oligomerizing on the outer mitochondrial membranes thereby creating an ER-mitochondrial platform for recruitment of pro-apoptotic factors, ultimately leading to apoptosis. In contrast, SUMO2/3-DRP1 gets removed from mitochondria thereby protecting the cells from apoptosis. Hypertrophic stimuli also induce the stabilization of PML nuclear bodies (PML-NB) leading to p53 activation and subsequent apoptosis, accompanied, on the other hand, by TGF-β release and cardiac fibrosis. In contrast, RNF4, the SUMO-targeted E3 ubiquitin ligase exerts a protective effect through ubiquitin-mediated degradation of PML or other polySUMOylated targets. In cardiac ischemia/reperfusion (I/R) injury, SENP1 deSUMOylates and stabilizes Hif-1α, an important protective factor promoting cardiomyocyte survival. SENP2 removes SUMO2/3 from Akt rendering the Akt pathway less active in cardiomyocytes. Thus, SENP2 inhibition promotes cardiac de-differentiation, proliferation and angiogenesis via the activation of β-catenin, cyclin D1 and VEGF signaling, respectively. The activity of redox-sensitive SENP3 is regulated in I/R but the specific cardiac targets of SENP3 remain to be clarified. Notably, RNF4 is induced by I/R and counteracts apoptosis most likely by affecting the PML-p53 axis. DJ-1 (also known as PARK7), a cytoprotective factor also induced in I/R, shifts the balance toward SUMO2/3-DRP1 via SENP5 inhibition, thereby preventing mitochondrial fission and subsequent apoptosis.
